thiamine diphosphate biosynthesis I (E. coli)

Source: MetaCyc pathway diagram

Identifier: PWY-6894

Processes:
1. 2 H+ + HMP-PP + 2-[(2R,5Z)-2-carboxy-4-methylthiazol-5(2H)-ylidene]ethyl phosphate => CO2 + diphosphate + thiamine phosphate
   catalysed by: ThiE
2. ATP + thiamine phosphate => thiamine diphosphate + ADP
   catalysed by: ThiL (needs or is activated by K+, ammonium, Rb+, Mg2+) (inhibited by diphosphate, EDTA, p-chloromercuribenzoate, N-ethylmaleimide, pyrithiamine phosphate, AMP, ADP); ThiL
